Organism: Photobacterium phosphoreum

Member: Bifunctional protein FolD, gene folD, UniProt P51696, EC 1.5.1.5, 3.5.4.9
  (6R)-5,10-methylene-5,6,7,8-tetrahydrofolate + NADP(+) = (6R)-5,10-methenyltetrahydrofolate + NADPH [RHEA:22812]
  (6R)-5,10-methenyltetrahydrofolate + H2O = (6R)-10-formyltetrahydrofolate + H(+) [RHEA:23700]
  Regulation: The NAD(+)-dependent dehydrogenase is activated by inorganic phosphate.
  Function: Catalyzes the oxidation of 5,10-methylenetetrahydrofolate to 5,10-methenyltetrahydrofolate and then the hydrolysis of 5,10-methenyltetrahydrofolate to 10-formyltetrahydrofolate.
  Evidence for the pathway: by sequence model

Pathway: tetrahydrofolate interconversion (one-carbon metabolism) in Photobacterium phosphoreum.
